Distinct Peripheral Blood RNA Responses to Salmonella in Pigs Differing in Salmonella Shedding Levels: Intersection of IFNG, TLR and miRNA Pathways
Distinct Peripheral Blood RNA Responses to Salmonella in Pigs Differing in Salmonella Shedding Levels: Intersection of IFNG, TLR and miRNA Pathways. Ting-Hua Huang, et al. PLoS One. 2011;6(12):e28768. PMC3236216, Figure 5

The red boxes indicate up-regulated genes and pink boxes indicate the gene is up-regulated and that target genes of the gene in the pink box are over-represented in DAVID analysis. Green boxes indicate the gene is present on the array but was not differentially expressed. White boxes indicate that no gene information was available in the porcine genome, or that the gene was not on the Affymetrix Genechip.

Possible Homo sapiens genes, matched automatically to the figure's text: POLL, POLI, IRF7, AIM2, IL33
